Pseudomonas aeruginosa PA14 (BioModels MODEL2205090001): Transport reactions (part 2 of 4)
Organism: Pseudomonas aeruginosa UCBPP-PA14
499 reactions and 486 genes.
The model assigns no subsystems; reactions are grouped by the KEGG pathway of their KEGG reaction, so a group may be only a fragment of its pathway.

reaction | equation | compartment | EC | gene rule | PMID
FE3DCITtonex: Ferric-dicitrate transport via ton system (extracellular) | Fe(III)dicitrate [extracellular space] + H+ [periplasm] → H+ [cytosol] + Fe(III)dicitrate [periplasm] | several | - | PA14_13430 or PA14_21730 | -
FE3DCITabcpp: Iron transport from ferric-dicitrate via ABC system (periplasm) | ATP [cytosol] + H2O [cytosol] + Fe(III)dicitrate [periplasm] → ADP [cytosol] + 2 Citrate [cytosol] + Fe3+ [cytosol] + H+ [cytosol] + Phosphate [cytosol] | several | 3.6.3.34 | (PA14_55000 and PA14_55020 and PA14_55030 and PA14_55040) or (PA14_26360 and PA14_26400 and PA14_26390) | -
FE3DCIT2abcpp: Iron transport from ferric dicitrate via ABC system  periplasm | ATP [cytosol] + Fe(III)dicitrate [periplasm] + H2O [cytosol] → ADP [cytosol] + Fe(III)dicitrate [cytosol] + H+ [cytosol] + Phosphate [cytosol] | several | 3.6.3.34 | PA14_55040 or (PA14_26360 and PA14_26400 and PA14_26390) | -
FE3DHBZStonex: Ferric 2,3-dihydroxybenzoylserine transport via ton system (extracellular) | Ferric 2,3-dihydroxybenzoylserine [extracellular space] + H+ [periplasm] → H+ [cytosol] + Ferric 2,3-dihydroxybenzoylserine [periplasm] | several | - | (PA14_72970 and PA14_51740 and PA14_58570) or (PA14_72970 and PA14_51740 and PA14_39650) | -
FE3DHBZSabcpp: Ferric 2,3-dihydroxybenzoylserine transport via ABC system (periplasm) | ATP [cytosol] + H2O [cytosol] + Ferric 2,3-dihydroxybenzoylserine [periplasm] → ADP [cytosol] + Ferric 2,3-dihydroxybenzoylserine [cytosol] + H+ [cytosol] + Phosphate [cytosol] | several | 3.6.3.34 | PA14_10160 and PA14_10170 and PA14_10140 and PA14_10180 | -
FEENTER2tpp: Enterochelin transport2 via ABC system periplasm | ATP [cytosol] + Enterochelin [cytosol] + H2O [cytosol] → ADP [cytosol] + H+ [cytosol] + Phosphate [cytosol] + Enterochelin [periplasm] | several | - | G_PA14_48115 | -
FEENTERtex: Enterochelin transport (secretion periplasm) | Enterochelin [periplasm] + H+ [periplasm] → H+ [cytosol] + Enterochelin [extracellular space] | several | - | PA14_65750 | -
FEENTERtonex: Fe-enterobactin transport via ton system (extracellular) | Fe-enterobactin [extracellular space] + H+ [periplasm] → H+ [cytosol] + Fe-enterobactin [periplasm] | several | - | PA14_52230 or PA14_29350 | -
FEENTERabcpp: Fe-enterobactin transport via ABC system (periplasm) | ATP [cytosol] + H2O [cytosol] + Fe-enterobactin [periplasm] → ADP [cytosol] + Fe-enterobactin [cytosol] + H+ [cytosol] + Phosphate [cytosol] | several | 3.6.3.34 | PA14_10170 and PA14_10180 and PA14_10160 and PA14_10140 | -
FEENTERtpp: Enterochelin transport (secretion) | Enterochelin [cytosol] + H+ [periplasm] → H+ [cytosol] + Enterochelin [periplasm] | several | - | PA14_29210 or PA14_61170 | -
FORtex: Formate transport via diffusion (extracellular to periplasm) | Formate [extracellular space] ⇌ Formate [periplasm] | several | - | G_PA14_16630 or G_PA14_26560 | -
FDH4pp: Formate dehydrogenase (quinone-8) (periplasm) | 2 H+ [cytosol] + Ubiquinone-8 [cytosol] + Formate [periplasm] → Ubiquinol-8 [cytosol] + CO2 [periplasm] + H+ [periplasm] | several | 1.2.1.2 | PA14_63580 and PA14_63605 and PA14_63570 | -
FDH4pp_q9: Formate dehydrogenase (quinone-8) (periplasm) | Formate [periplasm] + 2 H+ [cytosol] + Ubiquinone-9 [cytosol] → CO2 [periplasm] + H+ [periplasm] + Ubiquinol-9 [cytosol] | several | 1.2.1.2 | PA14_63580 and PA14_63605 and PA14_63570 | -
FUMtex: Fumarate transport via diffusion (extracellular to periplasm) | Fumarate [extracellular space] ⇌ Fumarate [periplasm] | several | - | - | -
FUMt2_2pp: Fumarate transport via proton symport (2 H) (periplasm) | Fumarate [periplasm] + 2 H+ [periplasm] → Fumarate [cytosol] + 2 H+ [cytosol] | several | - | PA14_01460 or PA14_49130 | -
G3PCtex: Glycero-3-phosphocholine transport via diffusion (extracellular to periplasm) | Sn-Glycero-3-phosphocholine [extracellular space] ⇌ Sn-Glycero-3-phosphocholine [periplasm] | several | - | - | -
G3PCabcpp: Sn-glycerol-3-phosphocholine transport via ABC system (periplasm) | ATP [cytosol] + H2O [cytosol] + Sn-Glycero-3-phosphocholine [periplasm] → ADP [cytosol] + Sn-Glycero-3-phosphocholine [cytosol] + H+ [cytosol] + Phosphate [cytosol] | several | - | G_PA14_34370 | -
G3PEabcpp: Sn-glycerol-3-phosphoethanolamine transport via ABC system (periplasm) | ATP [cytosol] + H2O [cytosol] + Sn-Glycero-3-phosphoethanolamine [periplasm] → ADP [cytosol] + Sn-Glycero-3-phosphoethanolamine [cytosol] + H+ [cytosol] + Phosphate [cytosol] | several | - | G_PA14_34370 | -
G3PGabcpp: Sn-glycerol-3-phosphoglycerol transport via ABC system (periplasm) | ATP [cytosol] + H2O [cytosol] + Glycerophosphoglycerol [periplasm] → ADP [cytosol] + Glycerophosphoglycerol [cytosol] + H+ [cytosol] + Phosphate [cytosol] | several | - | G_PA14_34370 | -
G3PItex: Glycero-3-phospho-1-inositol transport via diffusion (extracellular to periplasm) | Sn-Glycero-3-phospho-1-inositol [extracellular space] ⇌ Sn-Glycero-3-phospho-1-inositol [periplasm] | several | - | - | -
G3PIabcpp: Sn-glycerol-3-phosphoethanolamine transport via ABC system (periplasm) | ATP [cytosol] + H2O [cytosol] + Sn-Glycero-3-phospho-1-inositol [periplasm] → ADP [cytosol] + Sn-Glycero-3-phospho-1-inositol [cytosol] + H+ [cytosol] + Phosphate [cytosol] | several | - | G_PA14_34370 | -
G3PStex: Glycerophosphserine transport via diffusion (extracellular to periplasm) | Glycerophosphoserine [extracellular space] ⇌ Glycerophosphoserine [periplasm] | several | - | - | -
G3PSabcpp: Sn-glycerol-3-phosphoserine transport via ABC system (periplasm) | ATP [cytosol] + H2O [cytosol] + Glycerophosphoserine [periplasm] → ADP [cytosol] + Glycerophosphoserine [cytosol] + H+ [cytosol] + Phosphate [cytosol] | several | - | G_PA14_34370 | -
GALabcpp: D-galactose transport via ABC system (periplasm) | ATP [cytosol] + H2O [cytosol] + D-Galactose [periplasm] → ADP [cytosol] + D-Galactose [cytosol] + H+ [cytosol] + Phosphate [cytosol] | several | 3.6.3.17 | G_PA14_01680 | -
GALCTNtex: D-galactonate transport via diffusion (extracellular to periplasm) | D-Galactonate [extracellular space] ⇌ D-Galactonate [periplasm] | several | - | - | -
GALCTNt2pp: D-galactonate transport via proton symport (periplasm) | D-Galactonate [periplasm] + H+ [periplasm] → D-Galactonate [cytosol] + H+ [cytosol] | several | - | PA14_36120 | -
GALCTtex: D-galactarte transport via diffusion (extracellular to periplasm) | D-Galactarate [extracellular space] ⇌ D-Galactarate [periplasm] | several | - | - | -
GALCTt2rpp: D-galactarte transport via proton symport, reversible (periplasm) | D-Galactarate [periplasm] + H+ [periplasm] ⇌ D-Galactarate [cytosol] + H+ [cytosol] | several | - | PA14_36080 or PA14_36120 | -
GALURtex: D-galacturonate transport via diffusion (extracellular to periplasm) | D-Galacturonate [extracellular space] ⇌ D-Galacturonate [periplasm] | several | - | G_PA14_16630 or G_PA14_26560 | -
GALURt2rpp: D-galacturonate transport via proton symport, reversible (periplasm) | D-Galacturonate [periplasm] + H+ [periplasm] ⇌ D-Galacturonate [cytosol] + H+ [cytosol] | several | - | (PA14_68290 and PA14_68260 and PA14_68280) or (PA14_15180 and PA14_15190 and PA14_15200) | -
GLCRtex: D-glucarate transport via diffusion (extracellular to periplasm) | D-Glucarate [extracellular space] ⇌ D-Glucarate [periplasm] | several | - | - | -
GLCRt2rpp: D-glucarate transport via proton symport, reversible (periplasm) | D-Glucarate [periplasm] + H+ [periplasm] ⇌ D-Glucarate [cytosol] + H+ [cytosol] | several | - | PA14_36080 or PA14_36120 | -
GLCtex: Glucose transport via diffusion (extracellular to periplasm) | D-Glucose [extracellular space] ⇌ D-Glucose [periplasm] | several | - | PA14_23030 | -
GLCabcpp: D-glucose transport via ABC system (periplasm) | ATP [cytosol] + H2O [cytosol] + D-Glucose [periplasm] → ADP [cytosol] + D-Glucose [cytosol] + H+ [cytosol] + Phosphate [cytosol] | several | 3.6.3.17 | PA14_22980 and PA14_22990 and PA14_23000 and PA14_23010 | -
GLCDpp: Glucose dehydrogenase (ubiquinone-8 as acceptor) (periplasm) | Ubiquinone-8 [cytosol] + D-Glucose [periplasm] + H2O [periplasm] → Ubiquinol-8 [cytosol] + D-Gluconate [periplasm] + H+ [periplasm] | several | 1.1.5.2 | PA14_34970 | -
GLCNt2rpp: D-gluconate transport via proton symport, reversible (periplasm) | D-Gluconate [periplasm] + H+ [periplasm] ⇌ D-Gluconate [cytosol] + H+ [cytosol] | several | - | PA14_34630 | -
GADktpp | FAD [cytosol] + D-Gluconate [periplasm] ⇌ FADH2 [cytosol] + 2-Dehydro-D-gluconate [periplasm] | several | 1.1.99.3 | PA14_35300 and PA14_35290 and PA14_35270 | -
2DHGLCNkt_tpp: 2 ketogluconate transporter | H+ [periplasm] + 2-Dehydro-D-gluconate [periplasm] → H+ [cytosol] + 2-Dehydro-D-gluconate [cytosol] | several | - | PA14_35330 | -
2DHGLCNtex: Ketogluconate transport via diffusion  extracellular to periplasm | 2-Dehydro-D-gluconate [extracellular space] ⇌ 2-Dehydro-D-gluconate [periplasm] | several | - | - | -
GLCNtex: D-gluconate transport via diffusion (extracellular to periplasm) | D-Gluconate [extracellular space] ⇌ D-Gluconate [periplasm] | several | - | - | -
GLCDpp_q9: Glucose dehydrogenase (ubiquinone-8 as acceptor) (periplasm) | D-Glucose [periplasm] + H2O [periplasm] + Ubiquinone-9 [cytosol] → D-Gluconate [periplasm] + H+ [periplasm] + Ubiquinol-9 [cytosol] | several | 1.1.5.2 | PA14_34970 | -
GLCURtex: D-glucuronat transport via diffusion (extracellular to periplasm) | D-Glucuronate [extracellular space] ⇌ D-Glucuronate [periplasm] | several | - | G_PA14_16630 or G_PA14_26560 | -
GLCURt2rpp: D-glucuronate transport via proton symport, reversible (periplasm) | D-Glucuronate [periplasm] + H+ [periplasm] ⇌ D-Glucuronate [cytosol] + H+ [cytosol] | several | - | (PA14_68290 and PA14_68260 and PA14_68280) or (PA14_15180 and PA14_15190 and PA14_15200) | -
GLUtex: L-glutamate transport via diffusion (extracellular to periplasm) | L-Glutamate [extracellular space] ⇌ L-Glutamate [periplasm] | several | - | PA14_58410 | -
GLUabcpp: L-glutamate transport via ABC system (periplasm) | ATP [cytosol] + H2O [cytosol] + L-Glutamate [periplasm] → ADP [cytosol] + L-Glutamate [cytosol] + H+ [cytosol] + Phosphate [cytosol] | several | 3.6.3.21, 3.6.3.- | PA14_46910 and PA14_46920 and PA14_46950 and PA14_46930 | -
GLUt2rppirr | L-Glutamate [periplasm] + H+ [periplasm] → L-Glutamate [cytosol] + H+ [cytosol] | several | - | PA14_72340 | -
GLUt4pp: Na+/glutamate symport (periplasm) | L-Glutamate [periplasm] + Sodium [periplasm] → L-Glutamate [cytosol] + Sodium [cytosol] | several | - | PA14_23160 | -
GLYALDtex: Glyceraldehyde transport via diffusion (extracellular to periplasm) | D-Glyceraldehyde [extracellular space] ⇌ D-Glyceraldehyde [periplasm] | several | - | - | -
GLYALDtpp: Glyceraldehyde facilitated diffusion (periplasm) | D-Glyceraldehyde [periplasm] ⇌ D-Glyceraldehyde [cytosol] | several | - | PA14_17980 | -
GLYBtex: Glycine betaine transport via diffusion (extracellular to periplasm) | Glycine betaine [extracellular space] ⇌ Glycine betaine [periplasm] | several | - | - | -
GLYBabcpp: Glycine betaine transport via ABC system (periplasm) | ATP [cytosol] + H2O [cytosol] + Glycine betaine [periplasm] → ADP [cytosol] + Glycine betaine [cytosol] + H+ [cytosol] + Phosphate [cytosol] | several | 3.6.3.32 | (PA14_13580 and (PA14_13590 or PA14_13610) and PA14_13600) or (PA14_71000 and PA14_71020 and PA14_71030) or (PA14_22330 and PA14_71000 and PA14_71020) | -
GLYBt2pp: Glycine betaine transport via proton symport (periplasm) | Glycine betaine [periplasm] + H+ [periplasm] → Glycine betaine [cytosol] + H+ [cytosol] | several | - | G_PA14_16410 or G_PA14_56470 | -
GLYC2Ptex: Glycerol-2-phosphate transport via diffusion (extracellular to periplasm) | Glycerol 2-phosphate [extracellular space] ⇌ Glycerol 2-phosphate [periplasm] | several | - | - | -
GLYC2Pabcpp: Sn-Glycerol 2-phosphate transport via ABC system (periplasm) | ATP [cytosol] + H2O [cytosol] + Glycerol 2-phosphate [periplasm] → ADP [cytosol] + Glycerol 2-phosphate [cytosol] + H+ [cytosol] + Phosphate [cytosol] | several | - | PA14_34390 or PA14_69130 | -
GLYCLTt4pprev | Glycolate [periplasm] + Sodium [periplasm] ⇌ Glycolate [cytosol] + Sodium [cytosol] | several | - | PA14_22350 | -
GLYCtex: Glycerol transport via diffusion (extracellular to periplasm) | Glycerol [extracellular space] ⇌ Glycerol [periplasm] | several | - | PA14_23030 | -
GLYCtpp: Glycerol transport via channel (periplasm) | Glycerol [cytosol] ⇌ Glycerol [periplasm] | several | - | PA14_17980 | -
GLYtex: Glycine transport via diffusion (extracellular to periplasm) | Glycine [extracellular space] ⇌ Glycine [periplasm] | several | - | PA14_58410 | -
GLYabcpp: Glycine transport via ABC system | ATP [cytosol] + H2O [cytosol] + Glycine [periplasm] → ADP [cytosol] + Glycine [cytosol] + H+ [cytosol] + Phosphate [cytosol] | several | - | PA14_14100 | -
GLYt2pp: Glycine transport in via proton symport (periplasm) | Glycine [periplasm] + H+ [periplasm] → Glycine [cytosol] + H+ [cytosol] | several | - | PA14_54040 | -
GLYt4pp: Glycine transport in via sodium symport (periplasm) | Glycine [periplasm] + Sodium [periplasm] → Glycine [cytosol] + Sodium [cytosol] | several | - | PA14_35460 | -
GUAtex: Guanine transport via diffusion (extracellular to periplasm) | Guanine [extracellular space] ⇌ Guanine [periplasm] | several | - | PA14_02060 | -
GUAt2pp: Guanine transport in via proton symport (periplasm) | Guanine [periplasm] + H+ [periplasm] → Guanine [cytosol] + H+ [cytosol] | several | - | PA14_44950 or PA14_44800 or PA14_04610 | -
H2Otex: H2O transport via diffusion (extracellular to periplasm) | H2O [extracellular space] ⇌ H2O [periplasm] | several | - | PA_s0001 | -
H2Otpp: H2O transport via diffusion (periplasm) | H2O [periplasm] ⇌ H2O [cytosol] | several | - | PA14_11660 or PA_s0001 | -
H2tex: Hydrogen transport via diffusion (extracellular to periplasm) | H2 [extracellular space] ⇌ H2 [periplasm] | several | - | G_PA14_16630 or G_PA14_26560 | -
H2tpp: Hydrogen transport diffusion (periplasm) | H2 [periplasm] ⇌ H2 [cytosol] | several | - | unknown gene | -
HDCAtexi: Hexadecanoate transport via facilitated irreversible diffusion (extracellular to periplasm) | Hexadecanoate (n-C16:0) [extracellular space] → Hexadecanoate (n-C16:0) [periplasm] | several | - | PA14_47540 or PA14_60730 | -
FACOAL160t2pp: Fatty-acid-CoA ligase (hexadecanoate transport via vectoral Co-A coupling) | ATP [cytosol] + CoA [cytosol] + H+ [periplasm] + Hexadecanoate (n-C16:0) [periplasm] → AMP [cytosol] + H+ [cytosol] + Palmitoyl-CoA (n-C16:0CoA) [cytosol] + Diphosphate [cytosol] | several | 6.2.1.-, 6.2.1.3 | PA14_21370 or PA14_21340 or PA14_31470 or PA14_13110 or PA14_48600 or PA14_43610 | -
HDCAt2pp: Hexadecanoate transport via proton symport | H+ [periplasm] + Hexadecanoate (n-C16:0) [periplasm] → H+ [cytosol] + Hexadecanoate (n-C16:0) [cytosol] | several | - | PA14_47540 | -
HDCEAtexi: Hexadecenoate transport via facilitated irreversible diffusion (extracellular to periplasm) | Hexadecenoate (n-C16:1) [extracellular space] → Hexadecenoate (n-C16:1) [periplasm] | several | - | PA14_47540 or PA14_60730 | -
FACOAL161t2pp: Fatty-acid-CoA ligase (hexadecenoate transport via vectoral Co-A coupling) | ATP [cytosol] + CoA [cytosol] + H+ [periplasm] + Hexadecenoate (n-C16:1) [periplasm] → AMP [cytosol] + H+ [cytosol] + Hexadecenoyl-CoA (n-C16:1CoA) [cytosol] + Diphosphate [cytosol] | several | 6.2.1.-, 6.2.1.3 | PA14_21370 or PA14_21340 or PA14_31470 or PA14_13110 or PA14_48600 or PA14_43610 | -
HG2t3pp: Mercury (Hg+2) transport out via proton antiport (periplasm) | Hg2+ [cytosol] + H+ [periplasm] → H+ [cytosol] + Hg2+ [periplasm] | several | - | PA14_12610 | -
HG2tex: Mercury (Hg+2) transport via diffusion (extracellular to periplasm) | Hg2+ [extracellular space] ⇌ Hg2+ [periplasm] | several | - | - | -
HIStex: L-histidine transport via diffusion (extracellular to periplasm) | L-Histidine [extracellular space] ⇌ L-Histidine [periplasm] | several | - | PA14_02020 | -
HISabcpp: L-histidine transport via ABC system (periplasm) | ATP [cytosol] + H2O [cytosol] + L-Histidine [periplasm] → ADP [cytosol] + H+ [cytosol] + L-Histidine [cytosol] + Phosphate [cytosol] | several | 3.6.3.21 | PA14_26210 and PA14_26220 and PA14_26230 and PA14_26240 | -
HISt2rpp: L-histidine reversible transport via proton symport (periplasm) | H+ [periplasm] + L-Histidine [periplasm] ⇌ H+ [cytosol] + L-Histidine [cytosol] | several | - | PA14_67310 or PA14_37630 | -
HOMt2pp: L-homoserineserine efflux via proton symport | L-Homoserine [cytosol] + H+ [periplasm] → H+ [cytosol] + L-Homoserine [periplasm] | several | - | PA14_46700 or PA14_69310 | -
HOMtex: L-homoserine transport via diffusion (extracellular to periplasm) | L-Homoserine [extracellular space] ⇌ L-Homoserine [periplasm] | several | - | - | -
HPAtex: 4-hydroxyphenylacetate transport via diffusion (extracellular to periplasm) | 4-Hydroxyphenylacetate [extracellular space] ⇌ 4-Hydroxyphenylacetate [periplasm] | several | - | - | -
4HOXPACt2pp: 4 hydroxyphenylacetate transport in via proton symport periplasm | 4-Hydroxyphenylacetate [periplasm] + H+ [periplasm] → 4-Hydroxyphenylacetate [cytosol] + H+ [cytosol] | several | - | PA14_36080 | -
Htex: Proton transport via diffusion (extracellular to periplasm) | H+ [extracellular space] ⇌ H+ [periplasm] | several | - | G_PA14_16630 or G_PA14_26560 | -
HXAtex: Hexanoate transport via diffusion (extracellular to periplasm) | Hexanoate (n-C6:0) [extracellular space] ⇌ Hexanoate (n-C6:0) [periplasm] | several | - | PA14_47540 | -
FACOAL60t2pp: Fatty-acid-CoA ligase (hexanoate transport via vectoral Co-A coupling) | ATP [cytosol] + CoA [cytosol] + H+ [periplasm] + Hexanoate (n-C6:0) [periplasm] → AMP [cytosol] + H+ [cytosol] + Hexanoyl-CoA (n-C6:0CoA) [cytosol] + Diphosphate [cytosol] | several | 6.2.1.-, 6.2.1.3 | PA14_21370 or PA14_21340 or PA14_31470 or PA14_13110 or PA14_48600 or PA14_43610 | -
HEXt2rpp: Hexanoate transport via proton symport, reversible (periplasm) | H+ [periplasm] + Hexanoate (n-C6:0) [periplasm] ⇌ H+ [cytosol] + Hexanoate (n-C6:0) [cytosol] | several | - | PA14_38610 | -
HYXNtex: Hypoxanthine transport via diffusion (extracellular to periplasm) | Hypoxanthine [extracellular space] ⇌ Hypoxanthine [periplasm] | several | - | G_PA14_16630 or G_PA14_26560 | -
ICITtex: Citrate transport via diffusion extracellular to periplasm | Isocitrate [extracellular space] ⇌ Isocitrate [periplasm] | several | - | PA14_54520 | -
ICITt_kt: Isocitrate transport in via proton symport | H+ [periplasm] + Isocitrate [periplasm] ⇌ H+ [cytosol] + Isocitrate [cytosol] | several | - | PA14_56470 or PA14_72170 | -
ILEtex: L-isoleucine transport via diffusion (extracellular to periplasm) | L-Isoleucine [extracellular space] ⇌ L-Isoleucine [periplasm] | several | - | G_PA14_16630 or G_PA14_26560 | -
ILEabcpp: L-isoleucine transport via ABC system (periplasm) | ATP [cytosol] + H2O [cytosol] + L-Isoleucine [periplasm] → ADP [cytosol] + H+ [cytosol] + L-Isoleucine [cytosol] + Phosphate [cytosol] | several | - | (PA14_50560 and PA14_50550 and PA14_50540 and PA14_50530 and PA14_50520) or (PA14_64860 and PA14_64870 and PA14_64890 and PA14_64900 and PA14_64880) or PA14_14100 | -
ILEt2rpp: L-isoleucine reversible transport via proton symport (periplasm) | H+ [periplasm] + L-Isoleucine [periplasm] ⇌ H+ [cytosol] + L-Isoleucine [cytosol] | several | - | PA14_39050 or PA14_43920 | -
INDOLEt2rpp: Indole transport via proton symport, reversible (periplasm) | H+ [periplasm] + Indole [periplasm] ⇌ H+ [cytosol] + Indole [cytosol] | several | - | PA14_71710 | -
INStex: Inosine transport via diffusion (extracellular to periplasm) | Inosine [extracellular space] ⇌ Inosine [periplasm] | several | - | PA14_01770 or PA14_02060 | -
INSTtex: Inositol transport via diffusion (extracellular to periplasm) | Myo-Inositol [extracellular space] ⇌ Myo-Inositol [periplasm] | several | - | - | -
ISETACtex: Isethionate transport via diffusion (extracellular to periplasm) | Isethionic acid [extracellular space] ⇌ Isethionic acid [periplasm] | several | - | PA14_03800 | -
ISETACabcpp: Isethionate transport via ABC system (periplasm) | ATP [cytosol] + H2O [cytosol] + Isethionic acid [periplasm] → ADP [cytosol] + H+ [cytosol] + Isethionic acid [cytosol] + Phosphate [cytosol] | several | 3.6.3.-, 3.6.3.36 | (PA14_12920 and PA14_12940 and PA14_12960) or (PA14_19540 and PA14_19580 and PA14_19570) | -
LCTSt3ipp: Lactose transport via proton aniport (periplasm) | Lactose [cytosol] + H+ [periplasm] → H+ [cytosol] + Lactose [periplasm] | several | - | PA14_10750 | -
LCYSTabcpp: L-cysteate transport via ABC system (periplasm) | ATP [cytosol] + H2O [cytosol] + L-Cysteate [periplasm] → ADP [cytosol] + H+ [cytosol] + Phosphate [cytosol] + L-Cysteate [cytosol] | several | 3.6.3.- | PA14_34510 and PA14_02330 and PA14_12960 | -
LEUtex: L-leucine transport via diffusion (extracellular to periplasm) | L-Leucine [extracellular space] ⇌ L-Leucine [periplasm] | several | - | G_PA14_16630 or G_PA14_26560 | -
LEUabcpp: L-leucine transport via ABC system (periplasm) | ATP [cytosol] + H2O [cytosol] + L-Leucine [periplasm] → ADP [cytosol] + H+ [cytosol] + L-Leucine [cytosol] + Phosphate [cytosol] | several | - | (PA14_50560 and PA14_50550 and PA14_50540 and PA14_50530 and PA14_50520) or PA14_14100 or (PA14_64860 and PA14_64870 and PA14_64890 and PA14_64900 and PA14_64880) | -
LEUt2rpp: L-leucine reversible transport via proton symport (periplasm) | H+ [periplasm] + L-Leucine [periplasm] ⇌ H+ [cytosol] + L-Leucine [cytosol] | several | - | PA14_39050 or PA14_43920 | -
L_LACtex: L-lactate transport via diffusion (extracellular to periplasm) | L-Lactate [extracellular space] ⇌ L-Lactate [periplasm] | several | - | - | -
L_LACt2rpp: L-lactate reversible transport via proton symport (periplasm) | H+ [periplasm] + L-Lactate [periplasm] ⇌ H+ [cytosol] + L-Lactate [cytosol] | several | 2.7.8.- | PA14_63080 | -
LYStex: L-lysine transport via diffusion (extracellular to periplasm) | L-Lysine [extracellular space] ⇌ L-Lysine [periplasm] | several | 3.4.21.- | PA14_51880 | -
LYSabcpp: L-lysine transport via ABC system (periplasm) | ATP [cytosol] + H2O [cytosol] + L-Lysine [periplasm] → ADP [cytosol] + H+ [cytosol] + L-Lysine [cytosol] + Phosphate [cytosol] | several | 3.6.3.21, 3.6.3.- | (PA14_52750 and PA14_52770 and PA14_52780 and PA14_52790) or (PA14_68090 and PA14_68080 and PA14_68070 and PA14_68060) | -
LYSt3pp: L-lysine transport out via proton antiport (cytoplasm to periplasm) | L-Lysine [cytosol] + H+ [periplasm] → H+ [cytosol] + L-Lysine [periplasm] | several | - | PA14_56770 | -
LYSt2pp: L-lysine transport in via proton symport (periplasm) | H+ [periplasm] + L-Lysine [periplasm] → H+ [cytosol] + L-Lysine [cytosol] | several | - | PA14_61250 | -
MALtex: Malate transport via diffusion (extracellular to periplasm) | L-Malate [extracellular space] ⇌ L-Malate [periplasm] | several | - | - | -
MALt2_2pp: Malate transport via proton symport (2 H) (periplasm) | 2 H+ [periplasm] + L-Malate [periplasm] → 2 H+ [cytosol] + L-Malate [cytosol] | several | - | PA14_01460 or PA14_49130 | -
MALTHXtexi: Maltohexaose transport via diffusion (extracellular to periplasm) irreversible | Maltohexaose [extracellular space] → Maltohexaose [periplasm] | several | - | - | -
MALTHXabcpp: Maltohexaose transport via ABC system (periplasm) | ATP [cytosol] + H2O [cytosol] + Maltohexaose [periplasm] → ADP [cytosol] + H+ [cytosol] + Maltohexaose [cytosol] + Phosphate [cytosol] | several | 3.6.3.- | PA14_34370 | -
MEOHtex: Methanol transport via diffusion (extracellular to periplasm) | Methanol [extracellular space] ⇌ Methanol [periplasm] | several | - | PA_s0001 | -
MEOHtrpp: Methanol reversible transport via diffusion (periplasm) | Methanol [periplasm] ⇌ Methanol [cytosol] | several | - | PA_s0001 | -
MG2tex: Magnesium (Mg+2) transport via diffusion (extracellular to periplasm) | Magnesium [extracellular space] ⇌ Magnesium [periplasm] | several | - | G_PA14_16630 or G_PA14_26560 | -
MG2tpp: Magnesium (+2) transport in via diffusion | Magnesium [periplasm] → Magnesium [cytosol] | several | - | PA14_52460 or PA14_69570 or PA14_12300 or PA14_45970 | -
MG2uabcpp: Magnesium (Mg+2) ABC transporter (ubtake, periplasm) | ATP [cytosol] + H2O [cytosol] + Magnesium [periplasm] → ADP [cytosol] + H+ [cytosol] + Magnesium [cytosol] + Phosphate [cytosol] | several | 3.6.3.2 | PA14_63800 | -
MNtex: Manganese (Mn+2) transport via diffusion (extracellular to periplasm) | Mn2+ [extracellular space] ⇌ Mn2+ [periplasm] | several | - | G_PA14_16630 or G_PA14_26560 | -
MNabc_1: Manganese Mn2 transport via ABC system periplasm | ATP [cytosol] + H2O [cytosol] + Mn2+ [periplasm] → ADP [cytosol] + H+ [cytosol] + Mn2+ [cytosol] + Phosphate [cytosol] | several | 3.6.3.35, 3.6.3.- | PA14_33560 and PA14_33540 and PA14_33550 | -
MN2t3pp: Manganese (Mn+2) transport out via proton antiport (periplasm) | Mn2+ [cytosol] + H+ [periplasm] → H+ [cytosol] + Mn2+ [periplasm] | several | - | PA14_05200 or PA14_12610 or PA14_47430 | -
MNt2pp: Manganese (Mn+2) transport in via proton symport (periplasm) | H+ [periplasm] + Mn2+ [periplasm] → H+ [cytosol] + Mn2+ [cytosol] | several | - | PA14_56340 or PA14_53800 | -
MOBDtex: Molybdate transport via diffusion (extracellular to periplasm) | Molybdate [extracellular space] ⇌ Molybdate [periplasm] | several | - | G_PA14_16630 or G_PA14_26560 | -
MOBDabcpp: Molybdate transport via ABC system (periplasm) | ATP [cytosol] + H2O [cytosol] + Molybdate [periplasm] → ADP [cytosol] + H+ [cytosol] + Molybdate [cytosol] + Phosphate [cytosol] | several | 3.6.3.29 | PA14_40390 and PA14_40410 and PA14_40420 | -
MPTG: Murein polymerizing transglycosylase | 2 Undecaprenyl-diphospho-N-acetylmuramoyl-(N-acetylglucosamine)-L-ala-D-glu-meso-2,6-diaminopimeloyl-D-ala-D-ala [cytosol] → 2 H+ [cytosol] + 2 Undecaprenyl diphosphate [cytosol] + Two linked disacharide pentapeptide murein units (uncrosslinked, middle of chain) [periplasm] | several | 2.4.1.-, 2.4.1.129 | (PA14_62200 and PA14_57360 and PA14_60390) or (PA14_66670 and PA14_57360 and PA14_60390) or (PA14_04950 and PA14_57360 and PA14_60390) | -
MPTG2: Murein polymerizing transglycosylase 2 (three linked units) | Undecaprenyl-diphospho-N-acetylmuramoyl-(N-acetylglucosamine)-L-ala-D-glu-meso-2,6-diaminopimeloyl-D-ala-D-ala [cytosol] + Two linked disacharide pentapeptide murein units (uncrosslinked, middle of chain) [periplasm] → H+ [cytosol] + Undecaprenyl diphosphate [cytosol] + Three linked disacharide pentapeptide murein units (uncrosslinked, middle of chain) [periplasm] | several | 2.4.1.-, 2.4.1.129 | (PA14_62200 and PA14_57360 and PA14_60390) or (PA14_66670 and PA14_57360 and PA14_60390) or (PA14_04950 and PA14_57360 and PA14_60390) | -
MSO3tex: Methanesulfonate transport via diffusion (extracellular to periplasm) | Methanesulfonate [extracellular space] ⇌ Methanesulfonate [periplasm] | several | - | PA14_03800 | -
MSO3abcpp: Methanesulfonate transport via ABC system (periplasm) | ATP [cytosol] + H2O [cytosol] + Methanesulfonate [periplasm] → ADP [cytosol] + H+ [cytosol] + Methanesulfonate [cytosol] + Phosphate [cytosol] | several | 3.6.3.-, 3.6.3.36 | (PA14_12920 and PA14_12940 and PA14_12960) or (PA14_19540 and PA14_19580 and PA14_19570) | -